Thiamine diphosphate biosynthesis in Shewanella baltica (strain OS223)

Class: Cofactor biosynthesis

Member: Thiazole synthase, gene thiG (Sbal223_2028), UniProt B8EA59, EC 2.8.1.10
  [ThiS sulfur-carrier protein]-C-terminal-Gly-aminoethanethioate + 2-iminoacetate + 1-deoxy-D-xylulose 5-phosphate = [ThiS sulfur-carrier protein]-C-terminal Gly-Gly + 2-[(2R,5Z)-2-carboxy-4-methylthiazol-5(2H)-ylidene]ethyl phosphate + 2 H2O + H(+) [RHEA:26297]
  Location: Cytoplasm
  Function: Catalyzes the rearrangement of 1-deoxy-D-xylulose 5-phosphate (DXP) to produce the thiazole phosphate moiety of thiamine. Sulfur is provided by the thiocarboxylate moiety of the carrier protein ThiS. In vitro, sulfur can be provided by H(2)S.
  Evidence for the pathway: by sequence model
Member: tRNA sulfurtransferase, gene thiI (Sbal223_2998), UniProt B8EAU2, EC 2.8.1.4
  [ThiI sulfur-carrier protein]-S-sulfanyl-L-cysteine + a uridine in tRNA + 2 reduced [2Fe-2S]-[ferredoxin] + ATP + H(+) = [ThiI sulfur-carrier protein]-L-cysteine + a 4-thiouridine in tRNA + 2 oxidized [2Fe-2S]-[ferredoxin] + AMP + diphosphate [RHEA:24176]
  [ThiS sulfur-carrier protein]-C-terminal Gly-Gly-AMP + S-sulfanyl-L-cysteinyl-[cysteine desulfurase] + AH2 = [ThiS sulfur-carrier protein]-C-terminal-Gly-aminoethanethioate + L-cysteinyl-[cysteine desulfurase] + A + AMP + 2 H(+) [RHEA:43340]
  Location: Cytoplasm
  Evidence for the pathway: by sequence model
